beta-lactamase (Class C) (EC 3.5.2.6): catalytic mechanism

This protein is a class C serine beta-lactamase with a substrate specificity for cephalosporins.
Reference protein: Beta-lactamase, ampC (P05364) of Enterobacter cloacae
Reaction: beta-lactam (CHEBI:35627) + water (CHEBI:15377) => substituted beta-amino acids (CHEBI:33705)

Catalytic residues:
- Ser84 (Ser64 in PDB 1xx2 chain A, CATH 3.40.710.10), main-N: electrostatic stabiliser, hydrogen bond donor
- Lys335 (Lys315 in PDB 1xx2 chain A, CATH 3.40.710.10): electrostatic stabiliser, hydrogen bond donor, increase acidity
- Ser338 (Ser318 in PDB 1xx2 chain A, CATH 3.40.710.10), main-N: electrostatic stabiliser, hydrogen bond donor
- Glu292 (Glu272 in PDB 1xx2 chain A, CATH 3.40.710.10): electrostatic stabiliser, hydrogen bond acceptor
- Ser84 (Ser64 in PDB 1xx2 chain A, CATH 3.40.710.10): covalently attached, nucleofuge, nucleophile, proton acceptor, proton donor
- Lys87 (Lys67 in PDB 1xx2 chain A, CATH 3.40.710.10): electrostatic stabiliser, hydrogen bond donor, increase acidity
- Tyr170 (Tyr150 in PDB 1xx2 chain A, CATH 3.40.710.10): hydrogen bond acceptor, hydrogen bond donor, proton acceptor, proton donor

Mechanism proposal 1 (rating 3 of 3): Tyr150 deprotonates the alcohol of Ser64, which initiates a nucleophilic addition to the carbonyl group of the beta-lactam ring. The tetrahedral intermediate collapses, cleaving the C-N bond, which deprotonates Tyr150. Tyr150 deprotonates water, which attacks the carbonyl carbon of the covalently attached intermediate in a nucleophilic addition. The tetrahedral intermediate collapses, eliminating Ser64, which reprotonates from Tyr150, producing the product.
Step 1. Tyr150 deprotonates the alcohol of Ser64, which initiates a nucleophilic addition to the carbonyl group of the betalactam ring.
Step 2. The tetrahedral intermediate collapses, cleaving the C-N bond, which deprotonates Tyr150.
Step 3. Tyr150 deprotonates water, which attacks the carbonyl carbon of the covalently attached intermediate in a nucleophilic addition.
Step 4. The tetrahedral intermediate collapses, eliminating Ser64, which reprotonates from Tyr150, producing the product.
Chemical components: bimolecular nucleophilic addition, enzyme-substrate complex formation, intermediate terminated, overall product formed, native state of enzyme regenerated, enzyme-substrate complex cleavage, unimolecular elimination by the conjugate base, intermediate collapse, decyclisation, overall reactant used, intermediate formation, proton transfer
References: Refined crystal structure of β-lactamase from Citrobacter freundiiindicates a mechanism for β-lactam hydrolysis (PMID:2300174); pKa calculations for class C ?-lactamases: The role of tyr-150 (PMID:10813827); Mechanism and Kinetics of Aztreonam Hydrolysis Catalyzed by Class-C β-Lactamase: A Temperature-Accelerated Sliced Sampling Study. (PMID:29553742)
